MNXR112522: N8-acetylspermidine:oxygen oxidoreductase (propane-1,3-diamine-forming)

Reaction: 4-acetamidobutanal (MNXM1527) + propane-1,3-diamine (MNXM350) + H2O2 (MNXM732620) = N(8)-acetylspermidine (MNXM1679) + O2 (MNXM735438) + H2O (WATER)
Mass and charge balanced.
Compounds:
- 4-acetamidobutanal (MNXM1527; chebi:7386), C6H11NO2, charge 0, SMILES CC(=O)NCCCC=O
- propane-1,3-diamine (MNXM350; chebi:57484), C3H12N2, charge 2, SMILES [NH3+]CCC[NH3+]
- H2O2 (MNXM732620; chebi:16240), H2O2, charge 0, SMILES [H]OO[H]
- N(8)-acetylspermidine (MNXM1679; chebi:58535), C9H23N3O, charge 2, SMILES CC(=O)NCCCC[NH2+]CCC[NH3+]
- O2 (MNXM735438; chebi:15379), O2, charge 0, SMILES O=O
- H2O (WATER; mnx:WATER), H2O, charge 0, SMILES [H]O[H]
EC numbers: 1.5.3.15 (N(8)-acetylspermidine oxidase (propane-1,3-diamine-forming)); 1.5.3.17 (non-specific polyamine oxidase)

The same reaction in each source database:
- KEGG R09075 (N8-acetylspermidine:oxygen oxidoreductase (propane-1,3-diamine-forming)): N8-Acetylspermidine + Oxygen + H2O <=> 1,3-Diaminopropane + N4-Acetylaminobutanal + Hydrogen peroxide
- MetaCyc RXN-10463: N8-acetylspermidine + dioxygen + H2O => propane-1,3-diamine + 4-acetamidobutanal + hydrogen peroxide
- Rhea 25972: N(8)-acetylspermidine + O2 + H2O = 4-acetamidobutanal + propane-1,3-diamine + H2O2
- ModelSEED rxn15945 (N8-acetylspermidine:oxygen oxidoreductase (propane-1,3-diamine-forming); N8-acetylspermidine oxidase (propane-1,3-diamine-forming); R09075): H2O + O2 + N8-Acetylspermidine = H2O2 + 1,3-Propanediamine + N4-Acetylaminobutanal
